One subsystem of iECSP_1301, a genome-scale metabolic model of Escherichia coli O157:H7 str. TW14359: 26 reactions and 22 genes.

1. Phosphoribosylaminoimidazole carboxylase (mutase rxn), EC 5.4.99.18
   5-amino-1-(5-phospho-D-ribosyl)imidazole-4-carboxylate <=> 5-phosphoribosyl-5-carboxyaminoimidazole  (cytosol)
   Genes: purE [ECSP_0597]

2. Aspartate carbamoyltransferase, EC 2.1.3.2
   L-Aspartate + Carbamoyl phosphate => N-Carbamoyl-L-aspartate + H+ + Phosphate  (cytosol)
   Genes: (pyrI [ECSP_5346] and pyrB [ECSP_5347]) or pyrB [ECSP_5347]

3. Dihydroorotase, EC 3.5.2.3
   (S)-Dihydroorotate + H2O <=> N-Carbamoyl-L-aspartate + H+  (cytosol)
   Genes: pyrC [ECSP_1363]

4. CTP synthase (glutamine), EC 6.3.4.2
   ATP + L-Glutamine + H2O + UTP => ADP + CTP + L-Glutamate + 2 H+ + Phosphate  (cytosol)
   Genes: pyrG [ECSP_3732]

5. Dihydoorotic acid dehydrogenase (quinone8)
   (S)-Dihydroorotate + Ubiquinone-8 => Orotate + Ubiquinol-8  (cytosol)
   Genes: pyrD [ECSP_1051]

6. Orotate phosphoribosyltransferase, EC 2.4.2.10
   Orotidine 5'-phosphate + Diphosphate <=> Orotate + 5-Phospho-alpha-D-ribose 1-diphosphate  (cytosol)
   Genes: pyrE [ECSP_4636]

7. Glutamine phosphoribosyldiphosphate amidotransferase, EC 2.4.2.14
   L-Glutamine + H2O + 5-Phospho-alpha-D-ribose 1-diphosphate => L-Glutamate + Diphosphate + 5-Phospho-beta-D-ribosylamine  (cytosol)
   Genes: purF [ECSP_3187]

8. Phosphoribosylglycinamide synthase, EC 6.3.4.13
   ATP + Glycine + 5-Phospho-beta-D-ribosylamine <=> ADP + N1-(5-Phospho-D-ribosyl)glycinamide + H+ + Phosphate  (cytosol)
   Genes: purD [ECSP_5075]

9. Phosphoribosylglycinamide formyltransferase, EC 2.1.2.2
   10-Formyltetrahydrofolate + N1-(5-Phospho-D-ribosyl)glycinamide <=> N2-Formyl-N1-(5-phospho-D-ribosyl)glycinamide + H+ + 5,6,7,8-Tetrahydrofolate  (cytosol)
   Genes: purN [ECSP_3439]

10. Phosphoribosylformylglycinamidine synthase, EC 6.3.5.3
   ATP + N2-Formyl-N1-(5-phospho-D-ribosyl)glycinamide + L-Glutamine + H2O => ADP + 2-(Formamido)-N1-(5-phospho-D-ribosyl)acetamidine + L-Glutamate + H+ + Phosphate  (cytosol)
   Genes: purL [ECSP_3501]

11. Phosphoribosylaminoimidazole synthase, EC 6.3.3.1
   ATP + 2-(Formamido)-N1-(5-phospho-D-ribosyl)acetamidine => ADP + 5-amino-1-(5-phospho-D-ribosyl)imidazole + 2 H+ + Phosphate  (cytosol)
   Genes: purM [ECSP_3438]

12. Phosphoribosylaminoimidazole carboxylase, EC 6.3.4.18
   5-amino-1-(5-phospho-D-ribosyl)imidazole + ATP + Bicarbonate => 5-phosphoribosyl-5-carboxyaminoimidazole + ADP + H+ + Phosphate  (cytosol)
   Genes: purK [ECSP_0596]

13. Phosphoribosylaminoimidazolecarboxamide formyltransferase, EC 2.1.2.3
   10-Formyltetrahydrofolate + 5-Amino-1-(5-Phospho-D-ribosyl)imidazole-4-carboxamide <=> 5-Formamido-1-(5-phospho-D-ribosyl)imidazole-4-carboxamide + 5,6,7,8-Tetrahydrofolate  (cytosol)
   Genes: purH [ECSP_5076]

14. IMP cyclohydrolase, EC 2.1.2.3, 3.5.4.10
   H2O + IMP <=> 5-Formamido-1-(5-phospho-D-ribosyl)imidazole-4-carboxamide  (cytosol)
   Genes: purH [ECSP_5076]

15. GAR transformylase-T, EC 2.1.2.-
   ATP + Formate + N1-(5-Phospho-D-ribosyl)glycinamide => ADP + N2-Formyl-N1-(5-phospho-D-ribosyl)glycinamide + H+ + Phosphate  (cytosol)
   Genes: purT [ECSP_2423]

16. Dihydroorotic acid (menaquinone-8)
   (S)-Dihydroorotate + Menaquinone 8 => Menaquinol 8 + Orotate  (cytosol)
   Genes: pyrD [ECSP_1051]

17. Orotidine-5'-phosphate decarboxylase, EC 4.1.1.23
   H+ + Orotidine 5'-phosphate => CO2 + UMP  (cytosol)
   Genes: pyrF [ECSP_1801]

18. Phosphoribosylaminoimidazolesuccinocarboxamide synthase, EC 6.3.2.6
   5-amino-1-(5-phospho-D-ribosyl)imidazole-4-carboxylate + L-Aspartate + ATP => (S)-2-[5-Amino-1-(5-phospho-D-ribosyl)imidazole-4-carboxamido]succinate + ADP + H+ + Phosphate  (cytosol)
   Genes: purC [ECSP_3415]

19. Adenylosuccinate lyase, EC 4.3.2.2
   (S)-2-[5-Amino-1-(5-phospho-D-ribosyl)imidazole-4-carboxamido]succinate <=> 5-Amino-1-(5-Phospho-D-ribosyl)imidazole-4-carboxamide + Fumarate  (cytosol)
   Genes: purB [ECSP_1511]

20. Adenylsuccinate lyase, EC 4.3.2.2
   N6-(1,2-Dicarboxyethyl)-AMP <=> AMP + Fumarate  (cytosol)
   Genes: purB [ECSP_1511]

21. Fumarate dependent DHORD, EC 1.3.98.1
   (S)-Dihydroorotate + Fumarate => Orotate + Succinate  (cytosol)

22. Phosphoribosylaminoimidazolesuccinocarboxamide synthase, EC 6.3.2.6
   5-amino-1-(5-phospho-D-ribosyl)imidazole-4-carboxylate + L-Aspartate + ATP <=> (S)-2-[5-Amino-1-(5-phospho-D-ribosyl)imidazole-4-carboxamido]succinate + ADP + H+ + Phosphate  (cytosol)
   Genes: purC [ECSP_3415]

23. Adenylosuccinate synthase, EC 6.3.4.4
   L-Aspartate + GTP + IMP => N6-(1,2-Dicarboxyethyl)-AMP + GDP + 2 H+ + Phosphate  (cytosol)
   Genes: purA [ECSP_5277]

24. GMP reductase, EC 1.7.1.7
   GMP + 2 H+ + NADPH => IMP + NADP+ + Ammonium  (cytosol)
   Genes: guaC [ECSP_0106]

25. IMP dehydrogenase, EC 1.1.1.205
   H2O + IMP + NAD+ => H+ + NADH + Xanthosine 5'-phosphate  (cytosol)
   Genes: guaB [ECSP_3448]

26. GMP synthase, EC 6.3.5.2
   ATP + L-Glutamine + H2O + Xanthosine 5'-phosphate => AMP + L-Glutamate + GMP + 2 H+ + Diphosphate  (cytosol)
   Genes: guaA [ECSP_3447]

Genes: purB, purA, purH, purK, purE, pyrI, pyrB, pyrG, pyrD, pyrC, purF, purN, purT, guaC, guaA, guaB, pyrF, pyrE, purD, purM, purC, purL

Subsystem: Purine and Pyrimidine Biosynthesis